Causal activity model. Organism: Mus musculus.

1. 5'-nucleotidase activity, enabled by Nt5c1a [sequence orthology: PMID 11133996]
   occurs in: cytosol [PMID 11133996]
   part of: dAMP catabolic process (ends with 2-oxo-4-hydroxy-4-carboxy-5-ureidoimidazoline decarboxylase activity; primary output allantoin) [PMID 11133996]
   provides input for step 2 (Ada 2'-deoxyadenosine deaminase activity)
2. 2'-deoxyadenosine deaminase activity, enabled by Ada [mutant phenotype: PMID 10720488]
   occurs in: cytosol [PMID 16742956]
   part of: dAMP catabolic process (ends with 2-oxo-4-hydroxy-4-carboxy-5-ureidoimidazoline decarboxylase activity; primary output allantoin) [PMID 10720488]
   provides input for step 3 (Pnp purine-nucleoside phosphorylase activity)
3. purine-nucleoside phosphorylase activity, enabled by Pnp [mutant phenotype, sequence orthology: PMID 11783524, PMID 6771276]
   occurs in: cytosol [PMID 109081]
   part of: dAMP catabolic process (ends with 2-oxo-4-hydroxy-4-carboxy-5-ureidoimidazoline decarboxylase activity; primary output allantoin) [PMID 11783524, PMID 6771276]
   provides input for step 7 (Xdh hypoxanthine dehydrogenase activity) [direct assay, mutant phenotype, sequence orthology: PMID 11783524, PMID 6771276, PMID 8064675]; step 4 (Xdh hypoxanthine oxidase activity) [mutant phenotype, sequence orthology: PMID 11783524, PMID 6771276]
4. hypoxanthine oxidase activity, enabled by Xdh [direct assay: PMID 8064675]
   occurs in: cytosol [PMID 31659168]
   part of: dAMP catabolic process (ends with 2-oxo-4-hydroxy-4-carboxy-5-ureidoimidazoline decarboxylase activity; primary output allantoin) [PMID 8064675]
   provides input for step 6 (Xdh xanthine oxidase activity); step 5 (Xdh xanthine oxidase activity) [direct assay: PMID 8064675]
5. xanthine oxidase activity, enabled by Xdh [sequence orthology: PMID 3443108]
   occurs in: peroxisome [PMID 3443108]
   part of: dAMP catabolic process (ends with 2-oxo-4-hydroxy-4-carboxy-5-ureidoimidazoline decarboxylase activity; primary output allantoin)
   provides input for step 9 (Uox urate oxidase activity) [sequence orthology: PMID 3443108]
6. xanthine oxidase activity, enabled by Xdh [direct assay: PMID 8064675]
   occurs in: cytosol [PMID 31659168]
   part of: dAMP catabolic process (ends with 2-oxo-4-hydroxy-4-carboxy-5-ureidoimidazoline decarboxylase activity; primary output allantoin) [PMID 8064675]
   provides input for step 9 (Uox urate oxidase activity) [direct assay: PMID 16462750, PMID 8064675]
7. hypoxanthine dehydrogenase activity, enabled by Xdh [direct assay: PMID 8064675]
   occurs in: cytosol [PMID 31659168]
   part of: dAMP catabolic process (ends with 2-oxo-4-hydroxy-4-carboxy-5-ureidoimidazoline decarboxylase activity; primary output allantoin) [PMID 8064675]
   provides input for step 8 (Xdh xanthine dehydrogenase activity)
8. xanthine dehydrogenase activity, enabled by Xdh [direct assay: PMID 8064675]
   occurs in: cytosol [PMID 31659168]
   part of: dAMP catabolic process (ends with 2-oxo-4-hydroxy-4-carboxy-5-ureidoimidazoline decarboxylase activity; primary output allantoin) [PMID 8064675]
   provides input for step 9 (Uox urate oxidase activity) [direct assay: PMID 16462750, PMID 8064675]
9. urate oxidase activity, enabled by Uox [direct assay: PMID 16462750]
   occurs in: peroxisome [PMID 16462750]
   part of: dAMP catabolic process (ends with 2-oxo-4-hydroxy-4-carboxy-5-ureidoimidazoline decarboxylase activity; primary output allantoin) [PMID 16462750]
   provides input for step 10 (Urah hydroxyisourate hydrolase activity) [direct assay: PMID 16462750]
10. hydroxyisourate hydrolase activity, enabled by Urah [direct assay: PMID 16462750]
   occurs in: peroxisome [PMID 16462750]
   part of: dAMP catabolic process (ends with 2-oxo-4-hydroxy-4-carboxy-5-ureidoimidazoline decarboxylase activity; primary output allantoin) [PMID 16462750]
   provides input for step 11 (Urad 2-oxo-4-hydroxy-4-carboxy-5-ureidoimidazoline decarboxylase activity) [direct assay: PMID 16462750]
11. 2-oxo-4-hydroxy-4-carboxy-5-ureidoimidazoline decarboxylase activity, enabled by Urad [direct assay: PMID 16462750]
   occurs in: peroxisome [PMID 16462750]
   output: allantoin [PMID 16462750]

Gene products: Ada, Nt5c1a, Pnp, Uox, Urad, Urah, Xdh

Model: dAMP catabolic process to allantoin (Mouse)